Reaction: H2O + 3'-(4-Methyl)phenylphosphate DNA <-> 3'-Phospho-DNA + 4-Methylphenol (SABIO-RK)

Homo sapiens: Phosphoric diester hydrolases (EC 3.1.4).
  H2O + 3'-(4-Methyl)phenylphosphate DNA => 4-Methylphenol + 3'-Phospho-DNA; rate law Michaelis-Menten; recombinant; pH 8, 37 °C; concentration(3'-(4-Methyl)phenylphosphate DNA) 0 to 4e-06 M, kcat 40 ± 11 s^-1, kcat/Km(3'-(4-Methyl)phenylphosphate DNA) 9e+07 M^-1 s^-1, Vmax 1.437e-13 M s^-1, Km(3'-(4-Methyl)phenylphosphate DNA) 4.5e-07 ± 1e-08 M